MNXR196376: N-acetyl-alpha-D-glucosaminyl-diphospho-ditrans,octacis-undecaprenol 4-epimerase

Reaction: N-Acetyl-D-glucosaminyldiphosphoundecaprenol (MNXM1363752) = N-Acetyl-alpha-D-galactosaminyl-diphospho-ditrans,octacis-undecaprenol (MNXM1368154)
Mass and charge balanced.
Compounds:
- N-Acetyl-D-glucosaminyldiphosphoundecaprenol (MNXM1363752; keggC:C01289), C63H105NO12P2, charge 0, SMILES CC(=O)N[C@H]1[C@@H](OP(=O)(O)OP(=O)(O)OC/C=C(/C)CC/C=C(/C)CC/C=C(/C)CC/C=C(/C)CC/C=C(/C)CC/C=C(/C)CC/C=C(/C)CC/C=C(/C)CC/C=C(\C)CC/C=C(\C)CCC=C(C)C)O[C@H](CO)[C@@H](O)[C@@H]1O
- N-Acetyl-alpha-D-galactosaminyl-diphospho-ditrans,octacis-undecaprenol (MNXM1368154; keggC:C20620), C63H105NO12P2, charge 0, SMILES CC(=O)N[C@H]1[C@@H](OP(=O)(O)OP(=O)(O)OC/C=C(/C)CC/C=C(/C)CC/C=C(/C)CC/C=C(/C)CC/C=C(/C)CC/C=C(/C)CC/C=C(/C)CC/C=C(/C)CC/C=C(\C)CC/C=C(\C)CCC=C(C)C)O[C@H](CO)[C@H](O)[C@@H]1O
EC numbers: 5.1.3.26 (N-acetyl-alpha-D-glucosaminyl-diphospho-ditrans,octacis-undecaprenol 4-epimerase)

The same reaction in each source database:
- KEGG R10554 (N-acetyl-alpha-D-glucosaminyl-diphospho-ditrans,octacis-undecaprenol 4-epimerase): N-Acetyl-D-glucosaminyldiphosphoundecaprenol <=> N-Acetyl-alpha-D-galactosaminyl-diphospho-ditrans,octacis-undecaprenol
